L-tryptophan -tRNA(Trp) ligase (AMP-forming)
KEGG reaction R03664

Equation
ATP + L-Tryptophan + tRNA(Trp) <=> AMP + Diphosphate + L-Tryptophanyl-tRNA(Trp)

Compounds
  ATP (C00002, C10H16N5O13P3)
  Diphosphate (C00013, H4P2O7)
  AMP (C00020, C10H14N5O7P)
  L-Tryptophan (C00078, C11H12N2O2)
  tRNA(Trp) (C01652)
  L-Tryptophanyl-tRNA(Trp) (C03512, C26H31N7O11PR(C5H8O6PR)n)

Substrate-product pairs
  tRNA(Trp) / L-Tryptophanyl-tRNA(Trp) (RC00055)
  L-Tryptophan / L-Tryptophanyl-tRNA(Trp) (RC00523)

Pathways
  Aminoacyl-tRNA biosynthesis (map00970)

Enzymes
  tryptophan---tRNA ligase (EC 6.1.1.2)

Orthologs
  tryptophanyl-tRNA synthetase (WARS, trpS, K01867): human WARS2, WARS1; budding yeast MSW1, WRS1; Arabidopsis OVA4, AT3G04600; E. coli trpS

Cross-references
  RHEA: 24083
